Equation: guanidine + hydrogencarbonate + ATP = carboxyguanidin + ADP + phosphate + H(+)
Left side:
- guanidine [guanidinium]: CHEBI:30087; formula CH6N3, charge 1; SMILES NC(N)=[NH2+]
- hydrogencarbonate: CHEBI:17544; formula CHO3, charge -1; SMILES O=C([O-])O
- ATP [ATP(4−)]: CHEBI:30616; formula C10H12N5O13P3, charge -4; SMILES Nc1ncnc2c1ncn2[C@@H]1O[C@H](COP(=O)([O-])OP(=O)([O-])OP(=O)([O-])[O-])[C@@H](O)[C@H]1O
Right side:
- carboxyguanidin [carboxyguanidine zwitterion]: CHEBI:747605; formula C2H5N3O2, charge 0
- ADP [ADP(3−)]: CHEBI:456216; formula C10H12N5O10P2, charge -3; SMILES Nc1ncnc2c1ncn2[C@@H]1O[C@H](COP(=O)([O-])OP(=O)([O-])[O-])[C@@H](O)[C@H]1O
- phosphate [hydrogenphosphate]: CHEBI:43474; formula HO4P, charge -2; SMILES O=P([O-])([O-])O
- H(+) [hydron]: CHEBI:15378; formula H, charge 1; SMILES [H+]
Status: approved, chemically balanced.

Literature: PMID:32786413, PMID:27989440

Enzyme classification: EC 6.3.4.26, guanidine carboxylase
Cross-references: MetaCyc RXN-25388; KEGG R13626
Rhea entry RHEA:87251.
